RHEA:44384: 1-heptadecanoyl-sn-glycero-3-phosphate + dodecanoyl-CoA = 1-heptadecanoyl-2-dodecanoyl-sn-glycero-3-phosphate + CoA

Participants:
- 1-heptadecanoyl-sn-glycero-3-phosphate [1-heptadecanoyl-sn-glycero-3-phosphate(2−)]: CHEBI:74554; formula C20H39O7P, charge -2; SMILES CCCCCCCCCCCCCCCCC(=O)OC[C@@H](O)COP(=O)([O-])[O-]
- dodecanoyl-CoA [lauroyl-CoA(4−)]: CHEBI:57375; formula C33H54N7O17P3S, charge -4; SMILES CCCCCCCCCCCC(=O)SCCNC(=O)CCNC(=O)[C@H](O)C(C)(C)COP(=O)([O-])OP(=O)([O-])OC[C@H]1O[C@@H](n2cnc3c(N)ncnc32)[C@H](O)[C@@H]1OP(=O)([O-])[O-]
- 1-heptadecanoyl-2-dodecanoyl-sn-glycero-3-phosphate [1-heptadecanoyl-2-lauroyl-sn-glycero-3-phosphate(2−)]: CHEBI:84427; formula C32H61O8P, charge -2; SMILES CCCCCCCCCCCCCCCCC(=O)OC[C@H](COP(=O)([O-])[O-])OC(=O)CCCCCCCCCCC
- CoA [coenzyme A(4−)]: CHEBI:57287; formula C21H32N7O16P3S, charge -4; SMILES CC(C)(COP(=O)([O-])OP(=O)([O-])OC[C@H]1O[C@@H](n2cnc3c(N)ncnc32)[C@H](O)[C@@H]1OP(=O)([O-])[O-])[C@@H](O)C(=O)NCCC(=O)NCCS
Reaction SMILES (left to right): CCCCCCCCCCCCCCCCC(=O)OC[C@@H](O)COP(=O)([O-])[O-].CCCCCCCCCCCC(=O)SCCNC(=O)CCNC(=O)[C@H](O)C(C)(C)COP(=O)([O-])OP(=O)([O-])OC[C@H]1O[C@@H](N2C=NC3=C2N=CN=C3N)[C@H](O)[C@@H]1OP(=O)([O-])[O-]>>CCCCCCCCCCCCCCCCC(=O)OC[C@H](COP(=O)([O-])[O-])OC(=O)CCCCCCCCCCC.CC(C)(COP(=O)([O-])OP(=O)([O-])OC[C@H]1O[C@@H](N2C=NC3=C2N=CN=C3N)[C@H](O)[C@@H]1OP(=O)([O-])[O-])[C@@H](O)C(=O)NCCC(=O)NCCS
Status: approved, chemically balanced.
Specific form of: a 1-acyl-sn-glycero-3-phosphate + dodecanoyl-CoA = a 1-acyl-2-dodecanoyl-sn-glycero-3-phosphate + CoA (RHEA:44304)

Enzymes curated in Swiss-Prot (1 proteins, 1 organisms):
- Saccharomyces cerevisiae (strain ATCC 204508 / S288c) (Baker's yeast): SLC1, 1-acyl-sn-glycerol-3-phosphate acyltransferase (P33333; physiological direction left-to-right; experimental; PMID:20694142)

Literature: PMID:20694142
